Methoprene
Rattus norvegicus, Comparative Toxicogenomics Database, MeSH D008726

Interactions in context:
- Methoprene binds to and results in increased activity of RXRA protein (PMID 16731579)
